MNXR181900: aldehyde dehydrogenase [NAD(P)+]

Reaction: NADH + nonanoate = (3Z)-nonenal + NAD(+) + H2O
Not balanced or not checked.
Compounds:
- NADH (MNXM10; chebi:57945), C21H27N7O14P2, charge -2, SMILES NC(=O)C1=CN([C@@H]2O[C@H](COP(=O)([O-])OP(=O)([O-])OC[C@H]3O[C@@H](N4C=NC5=C4N=CN=C5N)[C@H](O)[C@@H]3O)[C@@H](O)[C@H]2O)C=CC1
- nonanoate (MNXM12480; chebi:32361), C9H17O2, charge -1, SMILES CCCCCCCCC(=O)[O-]
- (3Z)-nonenal (MNXM114575; chebi:191226), C9H16O, charge 0, SMILES CCCCC/C=C\CC=O
- NAD(+) (MNXM8; chebi:57540), C21H26N7O14P2, charge -1, SMILES NC(=O)C1=CC=C[N+]([C@@H]2O[C@H](COP(=O)([O-])OP(=O)([O-])OC[C@H]3O[C@@H](N4C=NC5=C4N=CN=C5N)[C@H](O)[C@@H]3O)[C@@H](O)[C@H]2O)=C1
- H2O (WATER; mnx:WATER), H2O, charge 0, SMILES [H]O[H]
EC numbers: 1.2.1.5 (aldehyde dehydrogenase [NAD(P)(+)])

The same reaction in each source database:
- ModelSEED rxn36590 (aldehyde dehydrogenase [NAD(P)+]; ALDEHYDE-DEHYDROGENASE-NADORNOP+-RXN.c.metaexp.CPD-8505_CPD-8684_NAD_NADH; ALDH; aldehyde:NAD(P)+ oxidoreductase): H2O + NAD + (3Z)-nonenal = NADH + Nonanoate
